Automatic matches of the figure's words to Homo sapiens gene names (unchecked): PIK3R6, AKT3, AKT2, PIK3CG, PIK3R3, PRKD3, PRKCA, PRKCB, PIK3R5, AKT1, SLC2A4, IRS1, PDK1, PRKCE, PIK3R4, PIK3CA, PRKCH, PRKCD, PRKCZ, PRKCQ, PRKCI, PIK3CD, PRKCG, TBC1D4, PIK3CB

Caption: Schematic representation of the insulin signalling pathway with years of discovery of the key elements in the pathway. Numbers in superscript are reference list numbers [,,,,,,,,].
Paper: Lipid-Induced Insulin Resistance in Skeletal Muscle: The Chase for the Culprit Goes from Total Intramuscular Fat to Lipid Intermediates, and Finally to Species of Lipid Intermediates. Soressa M. Kitessa, et al. Nutrients. 2016 Aug;8(8):466. PMC4997379, Figure 1
Pathway figure: The insulin signalling pathway with years of discovery of the key elements in the pathway
